geranylgeranylacetone
Homo sapiens, Comparative Toxicogenomics Database, MeSH C031049

Interactions in context:
- geranylgeranylacetone inhibits the reaction [1-Methyl-4-phenylpyridinium results in increased activity of and results in increased cleavage of CASP3 protein] (PMID 34732784)
- geranylgeranylacetone inhibits the reaction [TGFB1 protein results in decreased expression of CDH1 mRNA] (PMID 37307957)
- geranylgeranylacetone inhibits the reaction [TGFB1 protein results in decreased expression of CDH1 protein] (PMID 37307957)
- geranylgeranylacetone promotes the reaction [TGFB1 protein results in increased expression of HSPA1A mRNA] (PMID 37307957)
- geranylgeranylacetone promotes the reaction [TGFB1 protein results in increased expression of HSPA1A protein] (PMID 37307957)
- geranylgeranylacetone promotes the reaction [TGFB1 protein results in increased expression of HSPA1B mRNA] (PMID 37307957)
- geranylgeranylacetone promotes the reaction [TGFB1 protein results in increased expression of HSPA1B protein] (PMID 37307957)
- geranylgeranylacetone inhibits the reaction [1-Methyl-4-phenylpyridinium results in increased expression of MAP3K5 protein] (PMID 34732784)
- geranylgeranylacetone inhibits the reaction [TGFB1 protein results in increased expression of NOX4 mRNA] (PMID 37307957)
- geranylgeranylacetone inhibits the reaction [TGFB1 protein results in increased expression of NOX4 protein] (PMID 37307957)
- geranylgeranylacetone inhibits the reaction [1-Methyl-4-phenylpyridinium results in increased cleavage of PARP1 protein] (PMID 34732784)
- geranylgeranylacetone inhibits the reaction [1-Methyl-4-phenylpyridinium results in increased expression of RELA protein] (PMID 34732784)
- geranylgeranylacetone inhibits the reaction [TGFB1 protein results in increased expression of RELA mRNA] (PMID 37307957)
- geranylgeranylacetone inhibits the reaction [TGFB1 protein results in increased expression of RELA protein] (PMID 37307957)
- geranylgeranylacetone inhibits the reaction [TGFB1 protein results in increased expression of VIM mRNA] (PMID 37307957)
- geranylgeranylacetone inhibits the reaction [TGFB1 protein results in increased expression of VIM protein] (PMID 37307957)
- geranylgeranylacetone inhibits the reaction [1-Methyl-4-phenylpyridinium results in decreased expression of TXN mRNA] (PMID 34732784)
- geranylgeranylacetone inhibits the reaction [1-Methyl-4-phenylpyridinium results in decreased expression of TXN protein] (PMID 34732784)

Effects on cell and tissue processes:
- geranylgeranylacetone inhibits the reaction [1-Methyl-4-phenylpyridinium results in increased apoptotic process], in Neurons, Cell Line, Tumor (PMID 34732784)
- geranylgeranylacetone inhibits the reaction [1-Methyl-4-phenylpyridinium results in decreased cellular metabolic process], in Neurons, Cell Line, Tumor (PMID 34732784)
- geranylgeranylacetone inhibits the reaction [1-Methyl-4-phenylpyridinium results in increased DNA catabolic process, endonucleolytic], in Neurons, Cell Line, Tumor (PMID 34732784)
- geranylgeranylacetone inhibits the reaction [TGFB1 protein results in increased positive regulation of cell migration], in Bronchi, Epithelial Cells, Cell Line (PMID 37307957)
- geranylgeranylacetone inhibits the reaction [TGFB1 protein results in increased positive regulation of epithelial to mesenchymal transition], in Bronchi, Epithelial Cells, Cell Line (PMID 37307957)
- [geranylgeranylacetone co-treated with 3-(4-methylphenylsulfonyl)-2-propenenitrile] inhibits the reaction [TGFB1 protein results in increased positive regulation of reactive oxygen species biosynthetic process], in Bronchi, Epithelial Cells, Cell Line (PMID 37307957)
- geranylgeranylacetone inhibits the reaction [1-Methyl-4-phenylpyridinium results in increased release of cytochrome c from mitochondria], in Neurons, Cell Line, Tumor (PMID 34732784)
